Relations of Homo sapiens KCNJ4 in PhosphoSitePlus, through Pathway Commons

KCNJ4 has its phosphorylation controlled by EGFR [PMID 21486282]; PRKCA [PMID 10206975].